A KEGG ortholog group

Functional classification:
  KEGG Orthology (KO) > Brite Hierarchies > Protein families: signaling and cellular processes > Cytoskeleton proteins
  Cytoskeleton proteins > Eukaryotic cytoskeleton proteins > Intermediate filaments > Intermediate filaments > Type IV

The ortholog described above: syncoilin 1
KEGG ortholog K10377
Symbol: SYNC1

Genes in model organisms:
  Homo sapiens (human): SYNC
  Mus musculus (house mouse): Sync
  Rattus norvegicus (rat): Sync
  Danio rerio (zebrafish): sync

References:
  Newey SE et al. Syncoilin, a novel member of the intermediate filament superfamily that interacts with alpha-dystrobrevin in skeletal muscle. J Biol Chem 276:6645-55 (2001) PMID:11053421
